Class: catalytic receptor

Ligands:
Endogenous: IL-17C [IL17C] (agonist; human)

Target: Interleukin-17C receptor
Family: IL-17 receptor family
Subunits: Interleukin 17 receptor E|Interleukin 17 receptor A